Interactions and functions of NRPs
Jack of many trades: Multifaceted role of neuropilins in pancreatic cancer. Pratiek N. Matkar, et al. Cancer Med. 2018 Oct;7(10):5036-5046. PMC6198212, F1

Interactions and functions of NRPs. NRPs interact with five major types of soluble ligands such as TGF‐β1, VEGF, hepatocyte growth factor (HGF), platelet‐derived growth factor (PDGF)‐BB, and semaphorin 3 (SEMA3) family and their corresponding signaling receptors as a receptor or coreceptor. The functions mediated by growth factor (GF) pathways (HGF, PDGF, etc.) overlap with several other cellular functions. The TGF‐β canonical signaling pathway mainly yields antiproliferative, cell transformative, and immunosuppressive effects, which can be inhibited through TGF‐β noncanonical signaling., NRPs activate p130Cas adaptor molecule upon binding to GFs and can inhibit canonical SMAD2/3 signaling, while preferring noncanonical signaling. Additionally, SEMA3 ligands crosstalk with NRPs and plexins in order to regulate axonal guidance and suppress other cellular functions such as proliferation, migration, and angiogenesis

Possible Homo sapiens genes, matched automatically to the figure's text: HGF, TGFBR2, TGFBR1, SRC
